MNXR131339: maltose-6'-phosphate glucosidase

Reaction: beta-D-glucose 6-phosphate + 2-nitrophenol = 2-Nitrophenyl 6-phospho-beta-D-glucoside + H2O
Not balanced or not checked.
Compounds:
- beta-D-glucose 6-phosphate (MNXM1105856; chebi:58247), C6H11O9P, charge -2, SMILES O=P([O-])([O-])OC[C@H]1O[C@@H](O)[C@H](O)[C@@H](O)[C@@H]1O
- 2-nitrophenol (MNXM3468; chebi:57703), C6H4NO3, charge -1, SMILES O=[N+]([O-])C1=C([O-])C=CC=C1
- 2-Nitrophenyl 6-phospho-beta-D-glucoside (MNXM165990; sabiorkM:27743)
- H2O (WATER; mnx:WATER), H2O, charge 0, SMILES [H]O[H]
EC numbers: 3.2.1.122 (maltose-6'-phosphate glucosidase)

The same reaction in each source database:
- SABIO-RK 12450: H2O + 2-Nitrophenyl 6-phospho-beta-D-glucoside = beta-D-Glucose 6-phosphate + o-Nitrophenol
